Kinetic measurements of one enzymatic reaction
Crithidia fasciculata: peroxiredoxin (EC 1.11.1.15), TXNPx (O61000). Source: Kinetics and redox-sensitive oligomerisation reveal negative subunit cooperativity in tryparedoxin peroxidase of Trypanosoma brucei brucei (PMID 12751791).
  forward direction
Leishmania donovani: peroxiredoxin (EC 1.11.1.15), Q9BP39. Source: Kinetics and redox-sensitive oligomerisation reveal negative subunit cooperativity in tryparedoxin peroxidase of Trypanosoma brucei brucei (PMID 12751791).
  forward direction; rate law Sequential Bi Bi; recombinant; pH 7.6, 25 °C; Km(R'C(R)SH) 3.4e-06 M, concentration(t-Butylhydroperoxide) 5e-06 to 6.5e-05 M, unknown(R'C(R)SH) 4.8e-07 M s, unknown 0.14 s, Km(t-Butylhydroperoxide) 3.05e-05 M, kcat 7.2 s^-1, concentration(R'C(R)SH) 6e-07 to 2e-06 M, unknown(t-Butylhydroperoxide) 4.2e-06 M s, concentration(unknown compound) 5e-07 M
Leishmania infantum: peroxiredoxin (EC 1.11.1.15), TRYP (A4HWK2), TRYP (A4HWK3). Source: Kinetics and redox-sensitive oligomerisation reveal negative subunit cooperativity in tryparedoxin peroxidase of Trypanosoma brucei brucei (PMID 12751791).
  forward direction; rate law Sequential Bi Bi; recombinant; pH 7.6, 25 °C; Km(R'C(R)SH) 3.19e-05 M, unknown(R'C(R)SH) 8.5e-07 M s, unknown(t-Butylhydroperoxide) 2.6e-07 M s, unknown 8.3e-13 M^2 s, concentration(unknown compound) 5e-07 M, Km(t-Butylhydroperoxide) 9.15e-06 M, kcat 33.3 s^-1, unknown 0.03 s
Trypanosoma brucei brucei: peroxiredoxin (EC 1.11.1.15), Q71SQ4. Source: Kinetics and redox-sensitive oligomerisation reveal negative subunit cooperativity in tryparedoxin peroxidase of Trypanosoma brucei brucei (PMID 12751791).
  forward direction; rate law Sequential Bi Bi; recombinant; pH 7.6, 25 °C; Km(R'C(R)SH) 4.64e-06 M, concentration(R'C(R)SH) 6e-07 to 2e-06 M, concentration(unknown compound) 5e-07 M, Km(t-Butylhydroperoxide) 2.8e-07 M, unknown 1.49e-12 M^2 s, unknown(R'C(R)SH) 9.3e-07 M s, concentration(t-Butylhydroperoxide) 5e-06 to 6.5e-05 M, kcat 5 s^-1, unknown(t-Butylhydroperoxide) 6e-08 M s, unknown 0.2 s
Trypanosoma cruzi: peroxiredoxin (EC 1.11.1.15), Tc00.1047053504839.28 (Q4D301), Q8WSH1, Tryp (O96763), Tc00.1047053504839.44 (Q4D2Z9), Tc00.1047053508649.5 (Q4CY92), Tc00.1047053507259.10 (Q4CM56), Tc00.1047053509499.14 (Q4CX87). Source: Kinetics and redox-sensitive oligomerisation reveal negative subunit cooperativity in tryparedoxin peroxidase of Trypanosoma brucei brucei (PMID 12751791).
  forward direction; rate law Sequential Bi Bi; recombinant; pH 7.6, 25 °C; unknown 0.6 s, unknown(t-Butylhydroperoxide) 3.09e-05 M s, Km(R'C(R)SH) 1.66e-06 M, kcat 1.7 s^-1, concentration(R'C(R)SH) 6e-07 to 2e-06 M, Km(t-Butylhydroperoxide) 5.18e-05 M, concentration(unknown compound) 5e-07 M, unknown(R'C(R)SH) 1e-06 M s, concentration(t-Butylhydroperoxide) 5e-06 to 6.5e-05 M

Reaction: 2 R'C(R)SH + t-Butylhydroperoxide <-> H2O + R'C(R)S-S(R)CR' + t-Butanol (SABIO-RK)
MetaNetX Reaction: MNXR132942